Tritolyl Phosphates
Gallus gallus, Comparative Toxicogenomics Database, MeSH D014317

Tritolyl Phosphates results in increased expression of mRNA:
- ACSL5, CYP3A7, DIO1, GJB1, GSTA, HSD3B2, MT4, SLCO1A2, TXN, UGT1A9, VTG2 (PMID 24273086)

Tritolyl Phosphates results in decreased expression of mRNA:
- IGF1, IL16 (PMID 24273086)
